Recent achievements in the synthesis of benzimidazole derivatives
Recent achievements in the synthesis of benzimidazole derivatives. Nguyen Thi Chung, et al. RSC Adv. 2023 Oct 31;13(46):32734-32771. PMC10628531, S117

Rodríguez-Huerto et al. developed an efficient method to access N-arylmethyl-2-substituted benzimidazoles from nitroarenes and aldehydes. The synthesis was performed in a tin(ii) chloride dihydrate/choline chloride eutectic mixture to provide products in good to excellent yields. A reaction pathway was also described ().

Text mining of the figure suggests these Homo sapiens genes: DES
